Irisflorentin
KEGG compound C17958

Properties
* Formula: C20H18O8
* Exact mass: 386.1002
* Mol weight: 386.35

Classification
* Lipids > PK  Polyketides > PK12 Flavonoids > PK1205 Isoflavonoids

Cross-references
* CAS: 41743-73-1
* PubChem: 96024178
* LIPIDMAPS: LMPK12050419
* KNApSAcK: C00009490
* NIKKAJI: J16.937D
